Current Application and Future Prospects of Astragalus Polysaccharide Combined With Cancer Immunotherapy: A Review
The Current Application and Future Prospects of Astragalus Polysaccharide Combined With Cancer Immunotherapy: A Review. Fanming Kong, et al. Front Pharmacol. 2021;12:737674. PMC8548714, F1

The effect of APS on ICIs signaling pathway in TME.

Possible Homo sapiens genes, matched automatically to the figure's text: CD4, CCL22, MSC, TGFBI, IFNG, STAT1, STAT3, ALK, ROS1
Possible Mus musculus genes, matched automatically to the figure's text: Cd4, Ccl22, Msc, Tgfbi, Ifng, Stat1, Stat3, Alk, Ros1
